# syn-BrP-LPA
Type: synthetic organic

Targets:
1. LPA1 receptor [LPAR1] (antagonist; pIC50 6.2; human; PMID 19509223)
2. LPA1 receptor [LPAR1] (antagonist; pKi 6.6; human; PMID 19509223)